A compound

## Properties
Formula: C55H74IN3O21S4
Exact mass: 1367.2742
Mol weight: 1368.36

## Reactions
dTDP-4-ethylamino-3-O-methyl-2,4-dideoxy-L-threo-pentopyranose + Calicheamicin alpha3(I) <=> dTDP + this compound (R11421, EC 2.4.2.-)
dTDP-3-O-methyl-beta-L-rhamnose + Calicheamicin alpha1(I) <=> dTDP + this compound (R11422, EC 2.4.1.-)

## Pathways
Biosynthesis of enediyne antibiotics (map01059)
Metabolic pathways (map01100)
Biosynthesis of secondary metabolites (map01110)

## Modules
Calicheamicin biosynthesis, calicheamicinone => calicheamicin (M00833)

## Classification
Secondary metabolites in pathway maps [br08011.html] > Biosynthetic pathways and modules of secondary metabolites

This compound is Calicheamicin gamma(1)I.
KEGG compound C11469
Also called: Calichemicin gamma1

## Cross-references
CAS: 108212-75-5
PubChem: 13640
ChEBI: 3319
J-GLOBAL: J634.691J
